TOP2A: pathway-derived functional interactions
Reactome functional interaction network. Organism: Homo sapiens.

TOP2A is acted on by [catalysis, shared input] SUMO1, UBE2I.
TOP2A is acted on by [catalysis] AAAS, NDC1, NUP107, NUP133, NUP153, NUP155, NUP160, NUP188, NUP205, NUP210, NUP214, NUP35, NUP37, NUP42, NUP43, NUP50, NUP54, NUP58, NUP62, NUP85, NUP88, NUP93, NUP98, PIAS4, POM121, POM121C, RAE1, RANBP2, SEC13, SEH1L, TPR.
TOP2A is acted on by [expression control] ATF1, CEBPA, FOS, IRF3, NFYA, NFYB, PBX3, SP1, TP53.
TOP2A is functionally linked, without direction, to [shared input] SUMO2, SUMO3.